A KEGG ortholog group

Reactions catalysed:
* D-myo-Inositol 1,4,5-trisphosphate + H2O <=> 1D-myo-Inositol 1,4-bisphosphate + Orthophosphate (R03394)
* 1D-myo-Inositol 1,3,4,5-tetrakisphosphate + H2O <=> 1D-myo-Inositol 1,3,4-trisphosphate + Orthophosphate (R03430)

Pathways:
* Inositol phosphate metabolism (map00562)
* Metabolic pathways (map01100)

Diseases:
* Congenital muscular dystrophies (CMD/MDC) (H00590)

Functional classification:
* Enzymes > 3. Hydrolases > 3.1  Acting on ester bonds > 3.1.3  Phosphoric-monoester hydrolases > 3.1.3.56  inositol-polyphosphate 5-phosphatase

The ortholog described above: inositol polyphosphate 5-phosphatase INPP5J/K
KEGG ortholog K24222
Symbol: INPP5J_K
EC: 3.1.3.56

Genes in model organisms:
* Homo sapiens (human): INPP5J, INPP5K
* Mus musculus (house mouse): Inpp5j, Inpp5k
* Drosophila melanogaster (fruit fly): CG9784
* Rattus norvegicus (rat): Inpp5j, Inpp5k
* Danio rerio (zebrafish): inpp5ka, inpp5jb, inpp5kb, inpp5ja

Cross-references:
* GO: 0004445

References:
* Mochizuki Y and Takenawa T. Novel inositol polyphosphate 5-phosphatase localizes at membrane ruffles. J Biol Chem 274:36790-5 (1999) doi:10.1074/jbc.274.51.36790
* Ijuin T et al. Identification and characterization of a novel inositol polyphosphate 5-phosphatase. J Biol Chem 275:10870-5 (2000) doi:10.1074/jbc.275.15.10870
